2'-hydroxyflavanone
Homo sapiens, Comparative Toxicogenomics Database, MeSH C520534

2'-hydroxyflavanone results in decreased activity of protein:
- AKR1C3 (PMID 19007764)

Interactions in context:
- 2'-hydroxyflavanone inhibits the reaction [Lipopolysaccharides results in increased secretion of CCL22 protein] (PMID 32800949)
- 2'-hydroxyflavanone inhibits the reaction [Lipopolysaccharides results in increased secretion of CCL4 protein] (PMID 32800949)
- 2'-hydroxyflavanone inhibits the reaction [Lipopolysaccharides results in increased secretion of CCL7 protein] (PMID 32800949)
- 2'-hydroxyflavanone inhibits the reaction [Lipopolysaccharides results in increased secretion of CSF3 protein] (PMID 32800949)
- 2'-hydroxyflavanone inhibits the reaction [Lipopolysaccharides results in increased secretion of CX3CL1 protein] (PMID 32800949)
- 2'-hydroxyflavanone inhibits the reaction [Lipopolysaccharides results in increased secretion of EGF protein] (PMID 32800949)
- 2'-hydroxyflavanone inhibits the reaction [Lipopolysaccharides results in increased secretion of FGF2 protein] (PMID 32800949)
- 2'-hydroxyflavanone inhibits the reaction [Lipopolysaccharides results in increased secretion of IFNA2 protein] (PMID 32800949)
- 2'-hydroxyflavanone inhibits the reaction [Lipopolysaccharides results in increased secretion of IL10 protein] (PMID 32800949)
- 2'-hydroxyflavanone inhibits the reaction [Lipopolysaccharides results in increased secretion of IL12A protein] (PMID 32800949)
- 2'-hydroxyflavanone inhibits the reaction [Lipopolysaccharides results in increased secretion of IL1B protein] (PMID 32800949)
- 2'-hydroxyflavanone inhibits the reaction [Lipopolysaccharides results in increased secretion of IL1RN protein] (PMID 32800949)
- 2'-hydroxyflavanone inhibits the reaction [Lipopolysaccharides results in increased secretion of IL6 protein] (PMID 32800949)
- 2'-hydroxyflavanone inhibits the reaction [Lipopolysaccharides results in increased secretion of TGFA protein] (PMID 32800949)
- 2'-hydroxyflavanone inhibits the reaction [Lipopolysaccharides results in increased secretion of TNF protein] (PMID 32800949)

Effects on cell and tissue processes:
- 2'-hydroxyflavanone results in decreased cellular response to xenobiotic stimulus, in Hep G2 Cells (PMID 38175295)
- 2'-hydroxyflavanone results in decreased cellular response to xenobiotic stimulus, in MCF-7 Cells (PMID 38175295)
- [2'-hydroxyflavanone results in decreased cellular response to xenobiotic stimulus] inhibits the reaction [Idarubicin results in increased abundance of idarubicinol], in Hep G2 Cells (PMID 38175295)
- [2'-hydroxyflavanone results in decreased cellular response to xenobiotic stimulus] inhibits the reaction [Idarubicin results in increased abundance of idarubicinol], in MCF-7 Cells (PMID 38175295)
- [2'-hydroxyflavanone results in decreased cellular response to xenobiotic stimulus] which results in decreased metabolism of Idarubicin, in Hep G2 Cells (PMID 38175295)
- [2'-hydroxyflavanone results in decreased cellular response to xenobiotic stimulus] which results in decreased metabolism of Idarubicin, in MCF-7 Cells (PMID 38175295)
- [[2'-hydroxyflavanone results in decreased cellular response to xenobiotic stimulus] which results in decreased metabolism of Idarubicin] which results in decreased abundance of idarubicinol, in Hep G2 Cells (PMID 38175295)
- [[2'-hydroxyflavanone results in decreased cellular response to xenobiotic stimulus] which results in decreased metabolism of Idarubicin] which results in decreased abundance of idarubicinol, in MCF-7 Cells (PMID 38175295)
